Shikimic Acid
Homo sapiens, Comparative Toxicogenomics Database, MeSH D012765

Shikimic Acid results in increased expression of mRNA:
- CCND1, MIR300, PCNA (PMID 31048002)

Shikimic Acid results in increased expression of protein:
- CCND1, PCNA (PMID 31048002)

Shikimic Acid results in decreased expression of mRNA:
- CDKN1A, NFKBIA (PMID 31048002)

Shikimic Acid results in decreased expression of protein:
- CDKN1A (PMID 31048002)

Shikimic Acid results in increased phosphorylation of protein:
- RELA (PMID 31048002)

Interactions in context:
- MIR300 mRNA affects the reaction [Shikimic Acid results in increased expression of CCND1 protein] (PMID 31048002)
- pyrrolidine dithiocarbamic acid inhibits the reaction [Shikimic Acid results in increased expression of CCND1 mRNA] (PMID 31048002)
- MIR300 mRNA affects the reaction [Shikimic Acid results in decreased expression of CDKN1A protein] (PMID 31048002)
- pyrrolidine dithiocarbamic acid inhibits the reaction [Shikimic Acid results in decreased expression of CDKN1A mRNA] (PMID 31048002)
- MIR300 mRNA affects the reaction [Shikimic Acid results in decreased expression of NFKBIA mRNA] (PMID 31048002)
- MIR300 mRNA affects the reaction [Shikimic Acid results in decreased expression of NFKBIA protein] (PMID 31048002)
- MIR300 mRNA affects the reaction [Shikimic Acid results in increased expression of PCNA protein] (PMID 31048002)
- MIR300 mRNA affects the reaction [Shikimic Acid results in increased phosphorylation of RELA protein] (PMID 31048002)
- Shikimic Acid results in decreased expression of and results in decreased phosphorylation of NFKBIA protein (PMID 31048002)
- pyrrolidine dithiocarbamic acid inhibits the reaction [Shikimic Acid results in increased expression of PCNA mRNA] (PMID 31048002)

Effects on cell and tissue processes:
- MIR300 mRNA affects the reaction [Shikimic Acid results in increased cellular metabolic process], in MCF-7 Cells (PMID 31048002)
- MIR300 mRNA affects the reaction [Shikimic Acid results in increased cellular metabolic process], in Breast, Cell Line, Tumor (PMID 31048002)
- pyrrolidine dithiocarbamic acid inhibits the reaction [Shikimic Acid results in increased cellular metabolic process], in MCF-7 Cells (PMID 31048002)
- pyrrolidine dithiocarbamic acid inhibits the reaction [Shikimic Acid results in increased cellular metabolic process], in Breast, Cell Line, Tumor (PMID 31048002)
- Shikimic Acid results in increased cellular metabolic process, in MCF-7 Cells (PMID 31048002)
- Shikimic Acid results in increased cellular metabolic process, in Breast, Cell Line, Tumor (PMID 31048002)
- [Shikimic Acid affects mitotic cell cycle] which results in decreased G1 phase, in Breast, Cell Line, Tumor (PMID 31048002)
- [Shikimic Acid affects mitotic cell cycle] which results in decreased G1 phase, in MCF-7 Cells (PMID 31048002)
- [Shikimic Acid affects mitotic cell cycle] which results in decreased G2 phase, in Breast, Cell Line, Tumor (PMID 31048002)
- [Shikimic Acid affects mitotic cell cycle] which results in decreased G2 phase, in MCF-7 Cells (PMID 31048002)
- Shikimic Acid affects mitotic cell cycle, in Breast, Cell Line, Tumor (PMID 31048002)
- Shikimic Acid affects mitotic cell cycle, in MCF-7 Cells (PMID 31048002)
- [Shikimic Acid affects mitotic cell cycle] which results in increased mitotic S phase, in Breast, Cell Line, Tumor (PMID 31048002)
- [Shikimic Acid affects mitotic cell cycle] which results in increased mitotic S phase, in MCF-7 Cells (PMID 31048002)
